Data on one enzyme class from the literature (BRENDA) (part 1 of 3)
Reaction: (5Z,13E)-(15S)-9alpha,11alpha-epidioxy-15-hydroxyprosta-5,13-dienoate = (5Z,13E)-(15S)-9alpha,11alpha-epoxy-15-hydroxythromboxa-5,13-dienoate
Reaction and mechanism in Homo sapiens: (5Z,13E)-(15S)-9alpha,11alpha-epidioxy-15-hydroxyprosta-5,13-dienoate = (5Z,13E)-(15S)-9alpha,11alpha-epoxy-15-hydroxythromboxa-5,13-dienoate (role of the thiolate ligand in the oxygen activation mechanism) [Hecker 1987b]; (5Z,13E)-(15S)-9alpha,11alpha-epidioxy-15-hydroxyprosta-5,13-dienoate = (5Z,13E)-(15S)-9alpha,11alpha-epoxy-15-hydroxythromboxa-5,13-dienoate (mechanism) [Haurand 1992]
Natural substrates and products in Homo sapiens: production of thromboxane A2, an unstable bioregulator that induces platelet release reaction, platelet aggregation and smooth muscle contraction [Diczfalusy 1977a]; (5Z,13E)-(15S)-9alpha,11alpha-epidioxy-15-hydroxyprosta-5,13-dienoate -> (5Z,13E)-(15S)-9alpha,11alpha-epoxy-15-hydroxythromboxa-5,13-dienoate (product: i.e. TXA2) [Michaux 2000, Michaux 2002, Hsu 2000, Chen 2003, Michaux 2003, Borsch-Haubold 1998, Hsu 1999, Wang 2001, Takeuchi 1998, Soyka 1999, Jacobs 2000, Dogne 2001, Villalobos 2003]; (5Z,13E)-(15S)-9alpha,11alpha-epidioxy-15-hydroxyprosta-5,13-dienoate -> 12-L-hydroxy-5,8,10-heptadecaotrienoic acid + malondialdehyde (product: ratio of TXA2/heptadecatrienoic acid/malondialdehyde, 1/1/1) [Wang 2001, Jacobs 2000]; cyclooxygenase-2 and thromboxane synthase are involved in the diosgenin-induced megakaryocytic differentiation in HEL cells; product: for analysis of the thromboxane synthase activity the secretion of thromoxane B2 is measured. Thromboxane B2 is a nonenzymatic conversion product of thromobxane A1, the product of the thromboxane synthase activity [Cailleteau 2008]; TXAS is one of the terminal enzymes of the arachidonic acid cascade and converts prostaglandins H2 into thromobane A2 in the endoplasmic reticulum [Genevieve 2008]; prostaglandin H2 -> thromboxane A2 [Cathcart 2010, Gabrielsen 2010, Sathler 2014]; prostaglandin H2 -> thromboxane B2 + 12(S)-hydroxy-5,8,10-heptadecatrienoic acid [Schauff 2009, Schmidt 2010]; thromboxane A2 synthase catalyzes an isomerization of prostaglandins H2 to give rise to thromboxane A2 along with a fragmentation reaction to 12-L-hydroxy-5,8,10-heptadecatrienoic acid and malondialdehyde. 2-p-Toluidinylnaphthalene-6-sulfonic acid is utilized as a probe to assess the spatial relationship and binding dynamics of ligand-enzyme interactions by steady-state and time-resolved fluorescence spectroscopy [Chao 2013]; (5Z,13E)-(15S)-9alpha,11alpha-epidioxy-15-hydroxyprosta-5,13-dienoate -> (5Z,13E)-(15S)-9alpha,11alpha-epoxy-15-hydroxythromboxa-5,13-dienoate [Das 2014, Cathcart 2011]
Substrates and products in Homo sapiens: 2 prostaglandin G2 + H2O -> 15-hydroperoxythromboxane B2 + 12-hydroperoxy-5,8,10-heptadecatrienoic acid (i.e. PGG2) [Hecker 1987a, Hammarstroem 1979, Haurand 1992]; 2 prostaglandin H3 + H2O -> thromboxane B3 + 12(L)-hydroxy-5,8,10,14-heptadecatetraenoic acid + malondialdehyde (product: the ratio of thromboxane to C17 hydroxyfatty acid formation is 1:1. Thromboxane A2 is fully transformed to thromboxane B2) [Hecker 1987a]; prostaglandin H1 -> 12(L)-hydroxy-8,10-heptadecadienoic acid + thromboxane B1 [Hecker 1987a]; Prostaglandin H2 -> thromboxane B2 + 12(L)-hydroxy-5,8,10-heptadecatrienoic acid (i.e. PGH2; product: the thromboxane A2 that is formed by the enzyme is transformed to thromboxane B2) [Hecker 1987a, Hammarstroem 1979]; Prostaglandin H2 -> thromboxane B2 + 12(L)-hydroxy-5,8,10-heptadecatrienoic acid (i.e. PGH2; product: + malondialdehyde) [Hecker 1987a, Hammarstroem 1979]; Prostaglandin H2 -> thromboxane B2 + 12(L)-hydroxy-5,8,10-heptadecatrienoic acid (i.e. PGH2; product: the ratio of thromboxane to C17 hydroxyfatty acid formation is 1:1) [Hecker 1987a, Hammarstroem 1979, Nusing 1990]; Prostaglandin H2 -> thromboxane B2 + 12(L)-hydroxy-5,8,10-heptadecatrienoic acid (i.e. PGH2) [Hall 1986, Haurand 1985, Hecker 1987b, Gorman 1983, Ullrich 1983, Hammarstroem 1980, Tai 1978, Diczfalusy 1977a, Diczfalusy 1977b, Hammarstroem 1977, Ullrich 1994, Umemura 1997, Ledergerber 1995, Yoshida 1997, Miyata 1994, Lee 1995, Dickinson 1997, Ksander 1994, Ruan 1994, Orlandi 1994, Uematsu 1996, Jones 1990, Haurand 1992, Wade 1997]; 15(S)-Hydroxy-11alpha,9alpha-epoxymethano-5(Z),13(E)-prostadienoic acid -> ? (in presence of iodosylbenzene; product: 3 different hydroxylated derivatives of 15(S)-hydroxy-11alpha,9alpha-epoxymethano-5(Z),13(E)-prostadienoic acid) [Hecker 1987b]; 2 prostaglandin G2 -> 15-hydroperoxythromboxane A2 + 12-hydroperoxy-5,8,10-heptadecatrienoic acid (i.e. PGG2; product: the reaction products are transformed to thromboxane B2 and 12-hydroxy-5,8,10-heptadecatrienoic acid by SnCl2 reduction and to 12-keto-5,8,10-heptadecatrienoic acid and 15-ketothromboxane B2 by lead tetraacetate dehydration) [Hammarstroem 1980]; prostaglandin H1 -> 12(L)-hydroxy-8,10-heptadecadienoic acid + thromboxane B1 (product: thromboxane B1 is scarcely detectable, the major product is 12(L)-hydroxy-8,10-heptadecadienoic acid) [Hammarstroem 1979, Diczfalusy 1977a]; Prostaglandin H2 -> thromboxane B2 + 12(L)-hydroxy-5,8,10-heptadecatrienoic acid (i.e. PGH2; product: thromboxane A2 is an intermediate) [Sun 1977]
Substrates and products in Homo sapiens: prostaglandin H1 -> 12(L)-hydroxy-8,10-heptadecadienoic acid + thromboxane B1 (poor substrate) [Jones 1990]; 15-Ketoprostaglandin H2 -> ? [Haurand 1992]; 8-Isoprostaglandin H2 -> 8-cis-12-Hydroperoxy-5,8,10-heptadecatrienoic acid [Haurand 1992]; prostaglandin H1 -> 12(L)-hydroxy-8,10-heptadecadienoic acid + thromboxane B1 (product: thromboxane B2 is not mentioned as product) [Haurand 1992]; Prostaglandin H3 -> Thromboxane B3 + DELTA14-12-hydroperoxy-5,8,10-heptadecatrienoic acid [Haurand 1992]; 15-hydroperoxyeicosatetraenoic acid -> 13-hydroxy-14,15-epoxy-5,8,11-eicosatrienoic acid + 15-ketoeicosatetraenoic acid + 13-hydroxy-14,15-epoxy-5,8,11-eicosatrienoic acid + 15-ketoeicosatetraenoic acid (product: 13-hydroxy-14,15-epoxy-5,8,11-eicosatrienoic acid and 15-ketoeicosatetraenoic acid result from homolytic cleavage of the O-O bond, whereas 13-hydroxy-14,15-epoxy-5,8,11-eicosatrienoic acid + 15-ketoeicosatetraenoic acid results from heterolytic cleavage. About 60% of substrate is cleaved homolytically, and maximal velocity of homolytic cleavage is about 1.4fold faster than heterolytic cleavage) [Yeh 2007]; prostaglandin E2 -> thromboxane A2 + ? (product: thromoboxane A2 is non-enzymatically converted to thromboxane B2, which is secretion is measured to analyze the enzyme activity) [Cailleteau 2008]; prostaglandin H2 -> thromboxane A2 [Vila 2010]; prostaglandin H2 -> thromboxane B2 + 12(S)-hydroxy-5,8,10-heptadecatrienoic acid [Leung 2009]; substrate binding analysis using substrate analogues of PGH2, U44069 and U46619 [Das 2014]
Cofactors in Homo sapiens: heme (the heme-thiolate group of the enzyme is required to split and activate the endoperoxide bond of prostaglandin H2) [Haurand 1985]; heme (1 heme per polypeptide chain of MW 58800) [Haurand 1985]; cytochrome P450 (a cytochrome P450 enzyme) [Ullrich 1983, Haurand 1992]; cytochrome P450 [Ullrich 1994]; heme (hemoprotein) [Ruan 1994, Nusing 1990]; heme (comparison of thromboxane A2 synthase model based on the P450BM-3 with another thromboxane A2 synthase model based on the P450cam structure indicates that P450BM-3 is a more suitable template for homology modeling of thromboxane A2 synthase. P450BM-3 and p450cam are hemoprotein domains of cytochrome) [Ruan 1994]; heme (contains one heme per 58000 MW protein. The major part of the enzyme is converted by the elution procedure to the inactive P420 form, a minor part is in its native heme-thiolate conformation) [Nusing 1990]; heme [Cathcart 2010, Das 2014]; heme (bound at the active site) [Chao 2013]
Metals and ions in Homo sapiens: cyanide binding to substrate-free and substrate-bound CYP5A1 in a detergent-solubilized system and in nanodiscs, binding kinetics, overview [Das 2014]
Activators (+) in Homo sapiens: diosgenin (10 microM increases cyclooxygenase-2 and thromboxane synthase expression and activities in HEL cells, 3.5fold at 96 h and 4.5fold at 144 h) [Cailleteau 2008]; the catalytic activities of the binary phosphatidylethanolamine/phosphatidylcholine and phosphatidylserine/phosphatidylcholine and ternary phosphatidylcholine/phosphatidylethanolamine/phosphatidylserine are similar and increase relative to the unary phosphatidylcholine system [Das 2014]; phosphatidylcholine [Das 2014]; phosphatidylethanolamine [Das 2014]; phosphatidylserine [Das 2014]
Inhibitors (-) in Homo sapiens: 1-Benzylimidazole (immobilized enzyme) [Hall 1986]; Sodium 5-(3'-pyridinylmethyl)benzofuran-2-carboxylate (immobilized enzyme) [Hall 1986]; thromboxane A2 (the production of thromboxane A2 by the enzyme is self-limiting, the enzyme is inactivated during the reaction) [Hall 1986]; 9,11-Azoprosta-5,13 dienoic acid [Gorman 1983]; overview [Gorman 1983]; 1-Benzylimidazole [Ullrich 1983]; 1(omega-Carboxylalkyl)imidazoles (very potent) [Hammarstroem 1979]; 1-Methyl imidazole [Hammarstroem 1979]; 2-Isopropyl-3-nicotinylindole [Hammarstroem 1979, Diczfalusy 1977a]; 4-{2-[(4-chlorophenyl)methyl]-3-phenylpropanoyl}phenyl hydrogen benzylphosphonate (i.e. N-0164) [Hammarstroem 1979]; 9,11(Epoxymethano) prostanoic acid [Hammarstroem 1979, Sun 1977]; 9,11-Azo-15-hydroxyprosta-5,13-dienoic acid [Hammarstroem 1979]; 9,11-Azoprosta-5,13-dienoic acid [Hammarstroem 1979]; 9,11-Epoxymethano-15-hydroxy-prosta-5,13-dienoic acid [Hammarstroem 1979]; Benzydamine [Hammarstroem 1979]; 1-(2-Isopropylphenyl)-imidazole (strong) [Tai 1978]; 1-Decylimidazole (strong) [Tai 1978]; 1-Nonylimidazole (strong) [Tai 1978]; imidazole (and derivatives. The potency of 1-substituted imidazoles is increased as the side chain becomes more hydrophobic. Inhibition is competitive with respect to prostaglandin endoperoxide substrate) [Tai 1978]; 4-{2-[(4-chlorophenyl)methyl]-3-phenylpropanoyl}phenyl hydrogen benzylphosphonate [Diczfalusy 1977a]; 9alpha,11alpha-Azo-15-(S)Hydroxyprosta-5(cis)-13(trans)-dienoic acid [Diczfalusy 1977a, Diczfalusy 1977b]; 9alpha,11alpha-Methanoepoxy-15(S)-hydroxyprosta-5(cis)-13(trans)-dienoic acid [Diczfalusy 1977a]; imidazole [Diczfalusy 1977a, Orlandi 1994]; 2-Isopropyl-3-nicotinylindole (potent) [Diczfalusy 1977b]; 9alpha,11alpha-Methanoepoxy-15(S)-hydroxyprosta-5(cis)-13(trans)-dienoic acid (no inhibition) [Diczfalusy 1977b]; Sodium p-benzyl-4-[1-oxo-2-(4-chlorobenzyl)-3-phenyl propyl]phenyl phosphonate [Diczfalusy 1977b]; 12L-Hydroperoxy-5,8,10,14-eicosatetraenoic acid (0.1 mM, 50% inhibition) [Hammarstroem 1977]; the enzyme is insensitive to sulfhydryl reagents and thiols [Hammarstroem 1977]; 9alpha,11alpha-Methanoepoxy-15(S)-hydroxyprosta-5(cis)-13(trans)-dienoic acid (weak) [Sun 1977]; the enzyme is not affected by nonsteroidal antiinflammatory agents [Sun 1977]; development of a screening assay for the in vitro evaluation of thromboxane A2 synthase inhibitors. Inhibitors of thromboxane synthase are regarded as potentially useful agents in the treatment of cardiovascular diseases and in the prevention of tumor cell metastases [Ledergerber 1995]
Inhibitors (-) in Homo sapiens: (+/-)-6-(1-Imidazolylmethyl)-5,6,7,8-tetrahydronaphthalene-2-carboxylic acid hydrochloride hemihydrate (improvement of the renal function with the selective thromboxane A2 synthetase inhibitor) [Yoshida 1997]; 4-(Benzylamino)-2-(3'-pyridyl)quinazoline [Lee 1995]; 4-(Benzylamino)-2-(imidazol-1-yl)-quinazoline [Lee 1995]; Sodium 5-(3'pyridinylmethyl)benzofuran-2-carboxylate [Lee 1995]; 1H-Imidazol-1-ylalyl-substituted 3-[2-[(arylsulfonyl)amino]ethyl]benzenepropanoic acid derivatives (dual thromboxane synthase inhibitor/thromboxane receptor antagonists) [Dickinson 1997]; 3-Pyridinylalkyl-substituted 3-[2-[(arylsulfonyl)amino]ethyl]benzenepropanoic acid derivatives (dual thromboxane synthase inhibitor/thromboxane receptor antagonists) [Dickinson 1997]; 2-[4-Carboxy-8-(5-imidazol[1,5-a]pyridinyl)octanoyl]-2,3-dihydro-1H-1-isoindole-1-carboxylic acid [Ksander 1994]; 2-[[1-(Carboxymethyl)-2,3,4,5,-tetrahydro-2-oxo-1H-1-benzazepin-3-yl]amino]-6-[[5-[5-chloro-1-methyl-2-(3-pyridinyl)-1H-indol-3-yl]pentanoyl]amino]hexanoic acid [Ksander 1994]; 2-[[1-(Carboxymethyl)-2,3,4,5-tetrahydro-2-oxo-1H-1-benzazepin-3-yl]amino]6-[[5-[5-chloro-1-methyl-2-(3-pyridinyl)-1H-indol-3-yl]pentanoyl](2-hydroxyethyl)amino]hexanoic acid [Ksander 1994]; 2-[[1-(Carboxymethyl)-2,3,4,5-tetrahydro-2-oxo-1H-benzazepin-3-yl]amino]-6-[[1-[5-[5-chloro-1-methyl-2-(3-pyridinyl)1H-indol-3-yl]pentanoyl]piperidin-4-yl]amino]hexanoic acid [Ksander 1994]; 2-[[1-(Carboxymethyl)-2,3,4,5-tetrahydro-2-oxo-1H-benzazepin-3-yl]amino]-6-[[5-[5-chloro-1-methyl-2-(3-pyridinyl)1H-indol-3-yl]pentanoyl][2-(methylamino)ethyl]amino]hexanoic acid [Ksander 1994]; 2-[[1-(Carboxymethyl)-2,3,4,5-tetrahydro-2-oxo-1H-benzazepin-3-yl]amino]-7-[[2-[[5-[5-chloro-1-methyl-2-(3-pyridinyl)1H-indol-3-yl]pentanoyl]amino]ethyl]amino]heptanoic acid [Ksander 1994]; 8-[2-(3-Pyridinyl)-1H-indol-1-yl]octanoic acid 1-(carboxymethyl)-3-[(1-carboxy-3-phenylpropyl)amino]-2,3,4,5-tetrahydro-2-oxo-1H-1-benzazepin-5-yl ester [Ksander 1994]; dual angiotensin converting enzyme/thromboxane synthase inhibitors [Ksander 1994]; [3-[[Hydroxy[4-[3-methyl-2-(3-pyridinyl)indol-1-yl]butyl]phosphinyl]oxy]2,3,4,5-tetrahydro-2-oxo-1H-1-benzazepin-1-yl]acetic acid [Ksander 1994]; [4-[3-Methyl-2-(3-pyridinyl)-1H-indol-1-yl]butyl]phosphonic acid [Ksander 1994]; [4-[3-Methyl-2-(3-pyridinyl)-1H-indol-1-yl]butyl]phosphonic acid monoethyl ester [Ksander 1994]; (5Z)-6-[(2S,4R)-4-(4-Chlorophenylsulphonylamino)-1-(3-pyridylmethyl)-2-pyrrolidinyl]-5-hexenoic acid hydrochloride (thromboxane A2 synthetase inhibitor/thromboxane A2-receptor antagonist) [Uematsu 1996]
Inhibitors (-) in Homo sapiens: prostaglandin H2 (suicide inactivation) [Jones 1990]; CGS 13080 [Haurand 1992]; OKY 1581 [Haurand 1992]; UK 37,248 [Haurand 1992]; NO (irreversible in a concentration-dependent manner) [Wade 1997]; (E)-6-[4-(3-tert-butyl-2-cyanoguanidino)phenyl]-6-(3-pyridyl)hex-5-enoic acid (trivial name terbogrel) [Michaux 2000]; N-tert-butyl-N'-(2-cyclohexylamino-5-nitrobenzenesulfonyl)urea [Michaux 2002]; N-isopropyl-N'-[(2-(3'-methylphenylamino)-5-nitrobenzene)sulfonyl]urea [Michaux 2003]; N-pentyl-N'-[(2-cyclohexylamino-5-nitrobenzene)sulfonyl]urea [Michaux 2003]; N-tert-butyl-N'-[(2-(4'-methylphenylamino)-5-nitrobenzene)sulfonyl]urea [Michaux 2003]; N-tert-butyl-N'-[(2-cyclohexylamino-5-nitrobenzene)sulfonyl]urea [Michaux 2003]; 4-(4-fluorophenyl)-2-(4-methylsulfinylphenyl)-5-(4-pyridyl)imidazole (trivial name SB203580) [Borsch-Haubold 1998]; (+)-(E)-7-[4-[4-[[[2-(trans)-phenylcyclopropyl]amino]carbonyl]-2-oxazolyl]phenyl]-7-(3-pyridyl)hept-6-enoic acid (0.0000085 mM, 50% inhibition) [Takeuchi 1998]; (-)-(E)-7-[4-[4-[[[2-(trans)-phenylcyclopropyl]amino]carbonyl]-2-oxazolyl]phenyl]-7-(3-pyridyl)hept-6-enoic acid (0.0000059 mM, 50% inhibition) [Takeuchi 1998]; (E)-7-[4-[4-[(benzylamino)carbonyl]-2-oxazolyl]phenyl]-7-(3-pyridyl)hept-6-enoic acid (0.000025 mM, 50% inhibition) [Takeuchi 1998]; (E)-7-[4-[4-[(pentylamino)carbonyl]-2-oxazolyl]phenyl]-7-(3-pyridiyl)hept-6-enoic acid (0.000031 mM, 50% inhibition) [Takeuchi 1998]; (E)-7-[4-[4-[(phenylethylamino)carbonyl]-2-oxazolyl]phenyl]-7-(3-pyridyl)hept-6-enoic acid (0.0000094 mM, 50% inhibition) [Takeuchi 1998]; (E)-7-[4-[4-[[(2-phenoxybutyl)amino]carbonyl]-2-oxazolyl]phenyl]-7-(3-pyridyl)hept-6-enoic acid (0.000049 mM, 50% inhibition) [Takeuchi 1998]; (E)-7-[4-[4-[[(2-phenoxyethyl)amino]carbonyl]-2-oxazolyl]phenyl]-7-(3-pyridyl)hept-6-enoic acid (0.0000026 mM, 50% inhibition) [Takeuchi 1998]; (E)-7-[4-[4-[[(2-phenoxypentyl)amino]carbonyl]-2-oxazolyl]phenyl]-7-(3-pyridyl)hept-6-enoic acid (0.000049 mM, 50% inhibition) [Takeuchi 1998]; (E)-7-[4-[4-[[(4-cyclohexylbutyl)amino]carbonyl]-2-oxazolyl]phenyl]-7-(3-pyridyl)hept-6-enoic acid (0.000055 mM, 50% inhibition) [Takeuchi 1998]; (E)-7-[4-[4-[[(4-cyclopropylmethyl)amino]carbonyl]-2-oxazolyl]phenyl]-7-(3-pyridyl)hept-6-enoic acid (0.000025 mM, 50% inhibition) [Takeuchi 1998]; (E)-7-[4-[4-[[3-(morpholinopropyl)amino]carbonyl]-2-oxazolyl]phenyl]-7-(3-pyridyl)hept-6-enoic acid (0.0000051 mM, 50% inhibition) [Takeuchi 1998]; (E)-7-[4-[4-[[[2-(benzyloxy)ethyl]amino]carbonyl]-2-oxazolyl]phenyl]-7-(3-pyridyl)hept-6-enoic acid (0.000048 mM, 50% inhibition) [Takeuchi 1998]
Inhibitors (-) in Homo sapiens: (E)-7-[4-[4-[[[2-(cyclohexylmethoxy)ethyl]amino]carbonyl]-2-oxazolyl]phenyl]-7-(3-pyridyl)hept-6-enoic acid (0.0000037 mM, 50% inhibition) [Takeuchi 1998]; (E)-7-[4-[4-[[[2-(cyclohexyloxy)ethyl]amino]carbonyl]-2-oxazolyl]phenyl]-7-(3-pyridyl)hept-6-enoic acid (0.0000033 mM, 50% inhibition) [Takeuchi 1998]; (E)-7-[4-[4-[[[2-(tetrahydropyran-2-ylmethoxy)ethyl]amino]carbonyl]-2-oxazolyl]phenyl]-7-(3-pyridyl)hept-6-enoic acid (0.0000063 mM, 50% inhibition) [Takeuchi 1998]; (E)-7-[4-[4-[[[3-(1-cyclohexylethoxy)propyl]amino]carbonyl]-2-oxazolyl]phenyl]-7-(3-pyridyl)hept-6-enoic acid (0.0000012 mM, 50% inhibition) [Takeuchi 1998]; (E)-7-[4-[4-[[[3-(4-methoxyphenyl)propyl]amino]carbonyl]-2-oxazolyl]phenyl]-7-(3-pyridyl)hept-6-enoic acid (0.0000027 mM, 50% inhibition) [Takeuchi 1998]; (E)-7-[4-[4-[[[3-(cyclohexyloxy)propyl]amino]carbonyl]-2-oxazolyl]phenyl]-7-(3-pyridyl)hept-6-enoic acid (0.0000042 mM, 50% inhibition) [Takeuchi 1998]; (E)-7-[4-[4-[[[3-[(cis)-4-methoxycyclohexyl]propyl]amino]carbonyl]-2-oxazolyl]phenyl]-7-(3-pyridyl)hept-6-enoic acid (0.0000029 mM, 50% inhibition) [Takeuchi 1998]; (E)-7-[4-[4-[[[4-(cyclohexyloxy)butyl]amino]carbonyl]-2-oxazolyl]phenyl]-7-(3-pyridyl)hept-6-enoic acid (0.0000049 mM, 50% inhibition) [Takeuchi 1998]; CV4151 (0.0000049 mM, 50% inhibition) [Takeuchi 1998]; R68070 (0.0000015 mM, 50% inhibition) [Takeuchi 1998]; (5E)-6-(3-(2-cyano-3,3-dimethyl)guanidinophenyl)-6-(3-pyridyl)hex-5-enoic acid (0.000026 mM, 50% inhibition) [Soyka 1999]; (5E)-6-(3-(2-cyano-3-(1-adamantyl)-guanidino)phenyl)-6-(3-pyridyl)hex-5-enoic acid (0.000003 mM, 50% inhibition) [Soyka 1999]; (5E)-6-(3-(2-cyano-3-(2-dimethylaminoethyl)-guanidino)phenyl)-6-(3-pyridyl)hex-5-enoic acid (0.0029 mM, 50% inhibition) [Soyka 1999]; (5E)-6-(3-(2-cyano-3-(2-methylpropyl)guanidino)phenyl)-6-(3-pyridyl)hex-5-enoic acid (0.000025 mM, 50% inhibition) [Soyka 1999]; (5E)-6-(3-(2-cyano-3-(3-methylbutyl)guanidino)phenyl)-6-(3-pyridyl)hex-5-enoic acid (0.000003 mM, 50% inhibition) [Soyka 1999]; (5E)-6-(3-(2-cyano-3-(3-pyridylmethyl)-guanidino)phenyl)-6-(3-pyridyl)hex-5-enoic acid (0.000032 mM, 50% inhibition) [Soyka 1999]; (5E)-6-(3-(2-cyano-3-benzylguanidino)phenyl)-6-(3-pyridyl)hex-5-enoic acid (0.000011 mM, 50% inhibition) [Soyka 1999]; (5E)-6-(3-(2-cyano-3-cyclohexyl-guanidino)phenyl)-6-(3-pyridyl)hex-5-enoic acid (0.000003 mM, 50% inhibition) [Soyka 1999]; (5E)-6-(3-(2-cyano-3-cyclopentyl-guanidino)phenyl)-6-(3-pyridyl)hex-5-enoic acid (0.000003 mM, 50% inhibition) [Soyka 1999]

Enzyme: EC 5.3.99.5: thromboxane-A synthase.
Class: Isomerases > Intramolecular oxidoreductases > Other intramolecular oxidoreductases
Synonyms: CYP5A1, Synthetase, thromboxane, TBXAS1, Thromboxan synthetase, thromboxane A synthase 1, thromboxane A-synthase, thromboxane A2 synthase, thromboxane A2 synthase 1, Thromboxane A2 synthetase, thromboxane synthase, Thromboxane synthetase, TXA synthase, TxA-synthase, TXA2 synthase, TXAS, TXS, TXSA, TxSI
BRENDA pathways: arachidonic acid metabolism
KEGG pathways: Arachidonic acid metabolism
MetaCyc pathways: C20 prostanoid biosynthesis; arachidonate metabolites biosynthesis; di-homo-gamma-linolenate metabolites biosynthesis; icosapentaenoate metabolites biosynthesis
Protein in Homo sapiens: studied in [Hecker 1987a, Hall 1986, Haurand 1985, Hecker 1987b, Gorman 1983, Ullrich 1983, Hammarstroem 1980, Hammarstroem 1979, Tai 1978, Diczfalusy 1977a, Diczfalusy 1977b, Hammarstroem 1977, Sun 1977, Ullrich 1994, Umemura 1997, Ledergerber 1995, Yoshida 1997, Miyata 1994, Lee 1995, Dickinson 1997, Ksander 1994, Ruan 1994, Nusing 1990, Orlandi 1994, Uematsu 1996]; studied in [Jones 1990, Haurand 1992, Wade 1997, Michaux 2000, Michaux 2002, Hsu 2000, Michaux 2003, Borsch-Haubold 1998, Hsu 1999, Wang 2001, Takeuchi 1998, Soyka 1999, Jacobs 2000, Dogne 2001, Villalobos 2003, Nie 2004, Moussa 2005, Stachowska 2004, Cailleteau 2008, Cheng 2008, Vila 2010, Cathcart 2010, Park 2009, Leung 2009, Gabrielsen 2010]; studied in [Schauff 2009, Schmidt 2010, Muzaffar 2011, Chao 2013, Das 2014, Cathcart 2011, Sathler 2014]; resonance raman spectrum of recombinant TXAS [Chen 2003]; recombinant enzyme [Yeh 2007]; patients with colorectal carcinoma [Sakai 2006]; unrelated families of Tunasian and Pakistani origin with Ghosal hematodiaphyseal dysplasia syndrome (GHDD, i.e. Ghosal syndrome), a rare autosomal recessive disorder characterized by increased bone densitiy [Genevieve 2008]

References:
[Hecker 1987a] Hecker, M.; Haurand, M.; Ullrich, V.; Diczfalusy, U.; Hammarström, S. Products, kinetics, and substrate specificity of homogeneous thromboxane synthase from human platelets: development of a novel enzyme assay (1987), Arch. Biochem. Biophys., 254, 124-135.
[Hall 1986] Hall, E.R.; Tuan, W.; Venton, D.L. Production of platelet thromboxane A2 inactivates purified human platelet thromboxane synthase (1986), Biochem. J., 233, 637-641.
[Haurand 1985] Haurand, M.; Ullrich, V. Isolation and characterization of thromboxane synthase from human platelets as a cytochrome P-450 enzyme (1985), J. Biol. Chem., 260, 15059-15067.
[Hecker 1987b] Hecker, M.; Baader, W.J.; Weber, P.; Ullrich, V. Thromboxane synthase catalyses hydroxylations of prostaglandin H2 analogs in the presence of iodosylbenzene (1987), Eur. J. Biochem., 169, 563-569.
[Gorman 1983] Gorman, R.R. Biology and biochemistry of thromboxane synthetase inhibitors (1983), Adv. Prostaglandin Thromboxane Leukot. Res., 11, 235-240.
[Ullrich 1983] Ullrich, V.; Haurand, M. Thromboxane synthase as a cytochrome P450 enzyme (1983), Adv. Prostaglandin Thromboxane Leukot. Res., 11, 105-110.
[Hammarstroem 1980] Hammarstroem, S. Enzymatic synthesis of 15-hydroperoxythromboxane A2 and 12-hydroperoxy-5,8,10-heptadecatrienoic acid (1980), J. Biol. Chem., 255, 518-521.
[Hammarstroem 1979] Hammarstroem, S.; Diczfalusy, U. Inhibition and properties of thromboxane synthetase (1979), Adv. Inflamm. Res., 1, 431-438.
[Tai 1978] Tai, H.H.; Yuan, B. On the inhibitory potency of imidazole and its derivatives on thromboxane synthetase (1978), Biochem. Biophys. Res. Commun., 80, 236-242.
[Diczfalusy 1977a] Diczfalusy, U.; Falardeau, P.; Hammarström, S. Conversion of prostaglandin endoperoxides to C17-hydroxy acids catalyzed by human platelet thromboxane synthase (1977), FEBS Lett., 84, 271-274.
[Diczfalusy 1977b] Diczfalusy, U.; Hammarström, S. Inhibitors of thromboxane synthase in human platelets (1977), FEBS Lett., 82, 107-110.
[Hammarstroem 1977] Hammarstroem, S.; Falardeau, P. Resolution of prostaglandin synthase and thromboxane synthase of human platelets (1977), Proc. Natl. Acad. Sci. USA, 74, 3691-3695.
[Sun 1977] Sun, F.F. Biosynthesis of thromboxanes in human platelets. I. Characterization and assay of thromboxane synthetase (1977), Biochem. Biophys. Res. Commun., 74, 1432-1440.
[Ullrich 1994] Ullrich, V.; Nusing, R. Thromboxane synthase. From isolation to function (1994), Stroke, 21, IV134-IV138.
[Umemura 1997] Umemura, K.; Nakashima, M.; Saruta, T. Thromboxane A2 synthetase inhibition suppresses cough induced by angiotensin converting enzyme inhibitors (1997), Life Sci., 60, 1583-1588.
[Ledergerber 1995] Ledergerber, D.; Hartmann, R.W. Development of a screening assay for the in vitro evaluation of the thromboxane A2 synthase inhibitors (1995), J. Enzyme Inhib., 9, 253-261.
[Yoshida 1997] Yoshida, T.; Kameda, H.; Masashi, A.; Homma, M.; Ikeda, Y. Improvement of renal function with selective thromboxane A2 synthetase inhibitor, DP-1904 in Lupus nephritis (1997), Adv. Exp. Med. Biol., 433, 113-117.
[Miyata 1994] Miyata, A.; Yokoyama, C.; Ihara, H.; Bandoh, S.; Takeda, O.; Takahashi, E.I.; Tanabe, T. Characterization of the human gene (TBXAS1) encoding thromboxane synthase (1994), Eur. J. Biochem., 224, 273-279.
[Lee 1995] Lee, S.J.; Konishi, Y.; Yu, D.T.; Miskowski, T.A.; Riviello, C.M.; Macina, O.T.; Frierson, M.R.; Kondo, K.; Sugitani, M.; Suvar, J.C.; Blazejewski, K.M. Discovery of potent cyclic GMP phosphodiesterase inhibitors. 2-Pyridyl- and 2-imidazolylquinazolines possessing cyclic GMP phosphodiesterase and thromboxane synthesis inhibitory activities (1995), J. Med. Chem., 38, 3547-3557.
[Dickinson 1997] Dickinson, R.P.; Dack, K.N.; Long, C.J.; Steele, J. Thromboxane modulating agents. 3. 1H-Imidazol-1-ylalkyl- and 3-pyridinylalkyl-substituted 3-[2-[(arylsulfonyl)amino]ethyl]benzenepropanoic acid derivatives as dual thromboxane synthase inhibitor/thromboxane receptor antagonists (1997), J. Med. Chem., 40, 3442-3452.
[Ksander 1994] Ksander, G.M.; Erion, M.; Yuan, A.M.; Diefenbacher, C.G.; El-Chebabi, L.; Cote, D.; Levens, N. Dual angiotensin converting enzyme/thromboxane synthase inhibitors (1994), J. Med. Chem., 37, 1823-1832.
[Ruan 1994] Ruan, K.H.; Milfeld, K.; Kulmacz, R.J.; Wu, K.K. Comparison of the construction of a 3-D model for human thromboxane synthase using P450cam and BM-3 as templates: implications for the substrate binding pocket (1994), Protein Eng., 7, 1345-1351.
[Nusing 1990] Nusing, R.; Schneider-Voss, S.; Ullrich, V. Immunoaffinity purification of human thromboxane synthase (1990), Arch. Biochem. Biophys., 280, 325-330.
[Orlandi 1994] Orlandi, M.; Bartolini, G.; Belletti, B.; Spisni, E.; Tomasi, V. Thromboxane A2 synthase activity in platelet free human monocytes (1994), Biochim. Biophys. Acta, 1215, 285-290.
[Uematsu 1996] Uematsu, T.; Kosuge, K.; Umemura, M.; Nakano, M.; Terakawa, M.; Nakashima, M. Pharmacokinetic and pharmacodynamic properties of FK070(KDI-792), a novel thromboxane receptor antagonist/thromboxane synthetase inhibitor, after single and multiple oral administrations to healthy volunteers (1996), J. Pharm. Pharmacol., 48, 380-385.
[Jones 1990] Jones, D.A.; Fitzpatrick, F.A. "Suicide" inactivation of thromboxane A2 synthase. Characteristics of mechanism-based inactivation with isolated enzyme and intact platelets (1990), J. Biol. Chem., 265, 20166-20171.
[Haurand 1992] Haurand, M.; Ullrich, V. Thromboxane synthase and prostacyclin synthase as P-450 enzymes with regard to the mechanisms of PGI2 and TXA2 biosynthesis (1992), Front. Biotransform., 6, 183-199.
[Wade 1997] Wade, M.L.; Fitzpatrick, F.A. Nitric oxide modulates the activity of the hemoproteins prostaglandin I2 synthase and thromboxane A2 synthase (1997), Arch. Biochem. Biophys., 347, 174-180.
[Michaux 2000] Michaux, C.; Norberg, B.; Dogne, J.M.; Durant, F.; Masereel, B.; Delarge, J.; Wouters, J. Terbogrel, a dual-acting agent for thromboxane receptor antagonism and thromboxane synthase inhibition (2000), Acta Crystallogr. Sect. C, 56, 1265-1266.
[Michaux 2002] Michaux, C.; Dogne, J.M.; Norberg, B.; Durant, F.; Masereel, B. N-tert-butyl-N'-(2-cyclohexylamino-5-nitrobenzenesulfonyl)urea, BM531, a dual-acting agent for thromboxane receptor antagonism and thromboxane synthase inhibition (2002), Acta Crystallogr. Sect. C, 58, o621-623.
[Hsu 2000] Hsu, P.Y.; Tsai, A.L.; Wang, L.H. Identification of thromboxane synthase amino acid residues involved in heme-propionate binding (2000), Arch. Biochem. Biophys., 383, 119-127.
[Chen 2003] Chen, Z.; Wang, L.H.; Schelvis, J.P. Resonance Raman investigation of the interaction of thromboxane synthase with substrate analogues (2003), Biochemistry, 42, 2542-2551.
[Michaux 2003] Michaux, C.; Dogne, J.M.; Rolin, S.; Masereel, B.; Wouters, J.; Durant, F. A pharmacophore model for sulphonyl-urea (-cyanoguanidine) compounds with dual action, thromboxane receptor antagonists and thromboxane synthase inhibitors (2003), Eur. J. Med. Chem., 38, 703-710.
[Borsch-Haubold 1998] Borsch-Haubold, A.G.; Pasquet, S.; Watson, S.P. Direct inhibition of cyclooxygenase-1 and -2 by the kinase inhibitors SB 203580 and PD 98059. SB 203580 also inhibits thromboxane synthase (1998), J. Biol. Chem., 273, 28766-28772.
[Hsu 1999] Hsu, P.Y.; Tsai, A.L.; Kulmacz, R.J.; Wang, L.H. Expression, purification, and spectroscopic characterization of human thromboxane synthase (1999), J. Biol. Chem., 274, 762-769.
[Wang 2001] Wang, L.H.; Tsai, A.L.; Hsu, P.Y. Substrate binding is the rate-limiting step in thromboxane synthase catalysis (2001), J. Biol. Chem., 276, 14737-14743.
[Takeuchi 1998] Takeuchi, K.; Kohn, T.J.; True, T.A.; Mais, D.E.; Wikel, J.H.; Utterback, B.G.; Wyss, V.L.; Jakubowski, J.A. Development of dual-acting agents for thromboxane receptor antagonism and thromboxane synthase inhibition. 3. Synthesis and biological activities of oxazolecarboxamide-substituted omega-phenyl-omega-(3-pyridyl)alkenoic acid derivatives and related compounds (1998), J. Med. Chem., 41, 5362-5374.
[Soyka 1999] Soyka, R.; Guth, B.D.; Weisenberger, H.M.; Luger, P.; Muller, T.H. Guanidine derivatives as combined thromboxane A2 receptor antagonists and synthase inhibitors (1999), J. Med. Chem., 42, 1235-1249.
[Jacobs 2000] Jacobs, C.; Frotscher, M.; Dannhardt, G.; Hartmann, R.W. 1-Imidazolyl(alkyl)-substituted di- and tetrahydroquinolines and analogues: syntheses and evaluation of dual inhibitors of thromboxane A(2) synthase and aromatase (2000), J. Med. Chem., 43, 1841-1851.
[Dogne 2001] Dogne, J.M.; Wouters, J.; Rolin, S.; Michaux, C.; Pochet, L.; Durant, F.; Delarge, J.; Masereel, B. Design, synthesis and biological evaluation of a sulfonylcyanoguanidine as thromboxane A2 receptor antagonist and thromboxane synthase inhibitor (2001), J. Pharm. Pharmacol., 53, 669-680.
[Villalobos 2003] Villalobos, M.A.; De La Cruz, J.P.; Escalante, R.; Arrebola, M.M.; Guerrero, A.; Sanchez de la Cuesta, F. Effects of camonagrel, a selective inhibitor of platelet thromboxane synthase, on the platelet-subendothelium interaction (2003), Pharmacology, 69, 44-50.
[Nie 2004] Nie, D.; Che, M.; Zacharek, A.; Qiao, Y.; Li, L.; Li, X.; Lamberti, M.; Tang, K.; Cai, Y.; Guo, Y.; Grignon, D.; Honn, K.V. Differential expression of thromboxane synthase in prostate carcinoma: role in tumor cell motility (2004), Am. J. Pathol., 164, 429-439.
[Moussa 2005] Moussa, O.; Yordy, J.S.; Abol-Enein, H.; Sinha, D.; Bissada, N.K.; Halushka, P.V.; Ghoneim, M.A.; Watson, D.K. Prognostic and functional significance of thromboxane synthase gene overexpression in invasive bladder cancer (2005), Cancer Res., 65, 11581-11587.
[Stachowska 2004] Stachowska, E.; Dolegowska, B.; Olszewska, M.; Gutowska, I.; Chlubek, D. Isomers of trans fatty acids modify the activity of platelet 12-P lipoxygenase and cyclooxygenase/thromboxane synthase (2004), Nutrition, 20, 570-571.
[Yeh 2007] Yeh, H.C.; Tsai, A.L.; Wang, L.H. Reaction mechanisms of 15-hydroperoxyeicosatetraenoic acid catalyzed by human prostacyclin and thromboxane synthases (2007), Arch. Biochem. Biophys., 461, 159-168.
[Sakai 2006] Sakai, H.; Suzuki, T.; Takahashi, Y.; Ukai, M.; Tauchi, K.; Fujii, T.; Horikawa, N.; Minamimura, T.; Tabuchi, Y.; Morii, M.; Tsukada, K.; Takeguchi, N. Upregulation of thromboxane synthase in human colorectal carcinoma and the cancer cell proliferation by thromboxane A2 (2006), FEBS Lett., 580, 3368-3374.
[Cailleteau 2008] Cailleteau, C.; Liagre, B.; Battu, S.; Jayat-Vignoles, C.; Beneytout, J.L. Increased cyclooxygenase-2 and thromboxane synthase expression is implicated in diosgenin-induced megakaryocytic differentiation in human erythroleukemia cells (2008), Anal. Biochem., 380, 26-34.
[Cheng 2008] Cheng, F.C.; Feng, J.J.; Chen, K.H.; Imanishi, H.; Fujishima, M.; Takekoshi, H.; Naoki, Y.; Shimoda, M. Chlorella powder inhibits the activities of peptidase cathepsin S, PLA2, cyclooxygenase-2, thromboxane synthase, tyrosine phosphatases, tumor necrosis factor-alpha converting enzyme, calpain and kinases (2008), Int. J. Food Sci. Nutr., 60 Suppl 1, 89-98.
[Genevieve 2008] Genevieve, D.; Proulle, V.; Isidor, B.; Bellais, S.; Serre, V.; Djouadi, F.; Picard, C.; Vignon-Savoye, C.; Bader-Meunier, B.; Blanche, S.; de Vernejoul, M.C.; Legeai-Mallet, L.; Fischer, A.M.; Le Merrer, M.; Dreyfus, M.; Gaussem, P.; Munnich, A.; Cormier-Daire, V. Thromboxane synthase mutations in an increased bone density disorder (Ghosal syndrome) (2008), Nat. Genet., 40, 284-286.
[Vila 2010] Vila, L.; Martinez-Perez, A.; Camacho, M.; Buil, A.; Alcolea, S.; Pujol-Moix, N.; Soler, M.; Anton, R.; Souto, J.C.; Fontcuberta, J.; Soria, J.M. Heritability of thromboxane A2 and prostaglandin E2 biosynthetic machinery in a Spanish population (2010), Arterioscler. Thromb. Vasc. Biol., 30, 128-134.
[Cathcart 2010] Cathcart, M.C.; Reynolds, J.V.; OByrne, K.J.; Pidgeon, G.P. The role of prostacyclin synthase and thromboxane synthase signaling in the development and progression of cancer (2010), Biochim. Biophys. Acta, 1805, 153-166.
[Park 2009] Park, S.A.; Park, B.L.; Park, J.H.; Lee, T.K.; Sung, K.B.; Lee, Y.K.; Chang, H.S.; Park, C.S.; Shin, H.D. Association of polymorphisms in thromboxane A2 receptor and thromboxane A synthase 1 with cerebral infarction in a Korean population (2009), BMB Rep., 42, 200-205.
[Leung 2009] Leung, K.C.; Hsin, M.K.; Chan, J.S.; Yip, J.H.; Li, M.; Leung, B.C.; Mok, T.S.; Warner, T.D.; Underwood, M.J.; Chen, G.G. Inhibition of thromboxane synthase induces lung cancer cell death via increasing the nuclear p27 (2009), Exp. Cell Res., 315, 2974-2981.
[Gabrielsen 2010] Gabrielsen, A.; Qiu, H.; Baeck, M.; Hamberg, M.; Hemdahl, A.L.; Agardh, H.; Folkersen, L.; Swedenborg, J.; Hedin, U.; Paulsson-Berne, G.; Haeggstroem, J.Z.; Hansson, G.K. Thromboxane synthase expression and thromboxane A2 production in the atherosclerotic lesion (2010), J. Mol. Med., 88, 795-806.
[Schauff 2009] Schauff, A.; Kim, E.; Leppert, J.; Nadrowitz, R.; Wuestenberg, R.; Brockmann, M.; Giese, A. Inhibition of invasion-associated thromboxane synthase sensitizes experimental gliomas to gamma-radiation (2009), J. Neurooncol., 91, 241-249.
[Schmidt 2010] Schmidt, N.O.; Ziu, M.; Cargioli, T.; Westphal, M.; Giese, A.; Black, P.M.; Carroll, R.S. Inhibition of thromboxane synthase activity improves glioblastoma response to alkylation chemotherapy (2010), Transl. Oncol., 3, 43-49.
[Muzaffar 2011] Muzaffar, S.; Shukla, N.; Massey, Y.; Angelini, G.D.; Jeremy, J.Y. NADPH oxidase 1 mediates upregulation of thromboxane A2 synthase in human vascular smooth muscle cells: inhibition with iloprost (2011), Eur. J. Pharmacol., 658, 187-192.
[Chao 2013] Chao, W.C.; Lu, J.F.; Wang, J.S.; Yang, H.C.; Pan, T.A.; Chou, S.C.; Wang, L.H.; Chou, P.T. Probing ligand binding to thromboxane synthase (2013), Biochemistry, 52, 1113-1121.
[Das 2014] Das, A.; Varma, S.S.; Mularczyk, C.; Meling, D.D. Functional investigations of thromboxane synthase (CYP5A1) in lipid bilayers of nanodiscs (2014), ChemBioChem, 15, 892-899.
[Cathcart 2011] Cathcart, M.C.; Gately, K.; Cummins, R.; Kay, E.; OByrne, K.J.; Pidgeon, G.P. Examination of thromboxane synthase as a prognostic factor and therapeutic target in non-small cell lung cancer (2011), Mol. Cancer, 10, 25.
[Sathler 2014] Sathler, P.; Santana, M.; Lourenço, A.; Rodrigues, C.; Abreu, P.; Cabral, L.; Castro, H. Human thromboxane synthase Comparative modeling and docking evaluation with the competitive inhibitors dazoxiben and ozagrel (2014), J. Enzyme Inhib. Med. Chem., 29, 527-531 .